A compound

Properties:
* Formula: C4H8O2S
* Exact mass: 120.0245
* Mol weight: 120.17

Reactions:
* 1,2-Dihydroxy-5-(methylthio)pent-1-en-3-one + Oxygen <=> this compound + Formate + CO (R07363, EC 1.13.11.53)
* S,S-Dimethyl-beta-propiothetin + Tetrahydrofolate <=> this compound + 5-Methyltetrahydrofolate (R10333, EC 2.1.1.269)
* ATP + this compound + CoA <=> AMP + Diphosphate + 3-(Methylthio)propanoyl-CoA (R10820, EC 6.2.1.44)

Pathways:
* Cysteine and methionine metabolism (map00270)
* Sulfur metabolism (map00920)
* Metabolic pathways (map01100)
* Microbial metabolism in diverse environments (map01120)

Modules:
* Dimethylsulfoniopropionate (DMSP) degradation, demethylation pathway, DMSP => methanethiol (M00990)

Classification:
* Lipids > FA  Fatty acyls > FA01 Fatty Acids and Conjugates > FA0113 Thia fatty acids

The compound described above: 3-(Methylthio)propanoate
KEGG compound C08276
Also called: 3-(Methylthio)propionic acid; 3-Methylthiopropionate; 3-(Methylsulfanyl)propanoate; 3-Methylthiopropanoic acid

Cross-references:
* CAS: 646-01-5
* PubChem: 10474
* ChEBI: 1438
* LIPIDMAPS: LMFA01130006
* KNApSAcK: C00001194
* PDB-CCD: A8C[PDBj]
* NIKKAJI: J22.485E
